FGF10-AS1 (Homo sapiens): relations recorded in Comparative Toxicogenomics Database

FGF10-AS1 is affected by S-(1,2-dichlorovinyl)-L-cysteine [PMID 35811015]; lipopolysaccharide [PMID 35811015]; triclosan [PMID 30510588].